A KEGG ortholog group

[Pathways]
  Neuroactive ligand-receptor interaction (map04080)
  Hormone signaling (map04081)

[Functional classification]
  KEGG Orthology (KO) > Brite Hierarchies > Protein families: signaling and cellular processes > G protein-coupled receptors
  G protein-coupled receptors > Rhodopsin family > Peptide > Somatostatin

This ortholog is somatostatin receptor 4.
KEGG ortholog K04220
Symbol: SSTR4

[Genes in model organisms]
  Homo sapiens (human): SSTR4
  Mus musculus (house mouse): Sstr4
  Rattus norvegicus (rat): Sstr4

[Cross-references]
  GO: 0004994

[References]
  Yamada Y et al. Cloning, functional expression and pharmacological characterization of a fourth (hSSTR4) and a fifth (hSSTR5) human somatostatin receptor subtype. Biochem Biophys Res Commun 195:844-52 (1993) PMID:8373420
